RAB6C (Homo sapiens): relations recorded in Comparative Toxicogenomics Database
This database curates links between chemicals and genes. Its gene-to-gene pairs are inferred by rule, often only because both genes are linked to the same chemical, so the cited papers may not show a direct effect.

RAB6C controls expression of ABCB1.
RAB6C has its expression controlled by TP53 [PMID 18992151].
RAB6C has its state changed by CES1 [PMID 18499340, 18992151].
RAB6C is affected by 5-aza-2'-deoxycytidine [PMID 18992151]; Resveratrol [PMID 23557933]; aflatoxin B1 [PMID 27153756]; benzo[a]pyrene [PMID 27901495]; cobalt dichloride [PMID 19376846]; methotrexate [PMID 17400583]; pyrimidifen [PMID 33512557]; rotenone [PMID 33512557].
RAB6C is in a complex with TP53.